A compound

## Properties
- Formula: C20H18O6
- Exact mass: 354.1103
- Mol weight: 354.35

## Classification
- Phytochemical compounds > Phenylpropanoids > Lignans > Lignans

The compound described above: Hinokinin
KEGG compound C10627

## Cross-references
- CAS: 26543-89-5
- PubChem: 12810
- KNApSAcK: C00002608
- NIKKAJI: J17.201D
